Pathway figure: Map of major metabolic pathways in M
Paper: Complete Genome Sequence of the Genetically Tractable Hydrogenotrophic Methanogen Methanococcus maripaludis . E. L. Hendrickson, et al. J Bacteriol. 2004 Oct;186(20):6956-6969. PMC522202, F2

Caption: Map of major metabolic pathways in M. maripaludis. Shown are energy and redox-related pathways (shaded areas), CO2 fixation, the reductive branch of the TCA cycle, nitrogen assimilation, glycolysis and gluconeogenesis, the nonoxidative pentose phosphate pathway, and amino acid biosynthesis. Some reactions and minor substrates and products were omitted. Abbreviations: ASA, aspartate semialdehyde; CHR, chorismate; (CO), enzyme-bound carbon monoxide; CoA, coenzyme A; CoB, coenzyme B; CoM, coenzyme M; E4P, erythrose-4-phosphate; F6P, fructose-6-phosphate; FBP, fructose-bis-phosphate; Fdx, ferredoxin; FUM, fumarate; F420, coenzyme F420; GA3P, glyceraldehyde-3-phosphate; G1P, glucose-1-phosphate; G6P, glucose-6-phosphate; (2H), low-potential hydride on unknown carrier; H+ (ext), proton-motive force; H4MPT, tetrahydromethanopterin; HSE, homoserine; IND, indole-3-glycerol-phosphate; KIV, 2-ketoisovalerate; MAL, malate; mDAP, meso-diaminopimelate; MFR, methanofuran; OAA, oxaloacetate; 2OG, 2-oxoglutarate; PEP, phosphoenolpyruvate; 3PG, 3-phosphoglycerate; PP, pyrophosphate; PPA, prephenate; PRPP, phosphoribosylpyrophosphate; PYR, pyruvate; R5P, ribose-5-phosphate; SDAP, succinyldiaminopimelate; SKA, shikimate; SUCC, succinate; S7P, sedoheptulose-7-phosphate; THDP, tetrahydrodipicolinate; X5P, xylulose-5-phosphate; ?, incomplete knowledge of pathway.
